RHEA:11776: stearoyl-[acyl-carrier-protein] 9-desaturase

Enzyme classification: EC 1.14.19.2, stearoyl-[acyl-carrier-protein] 9-desaturase
Equation: octadecanoyl-[ACP] + 2 reduced [2Fe-2S]-[ferredoxin] + O2 + 2 H(+) = (9Z)-octadecenoyl-[ACP] + 2 oxidized [2Fe-2S]-[ferredoxin] + 2 H2O
Left side:
- octadecanoyl-[ACP]: GENERIC:9656; reactive part O-(S-octadecanoylpantetheine-4'-phosphoryl)-L-serine residue (CHEBI:78495)
- O2 [dioxygen]: CHEBI:15379; formula O2, charge 0; SMILES O=O
- 2 x reduced [2Fe-2S]-[ferredoxin]: GENERIC:10001; reactive part [2Fe-2S](1+) (CHEBI:33738)
- 2 x H(+) [hydron]: CHEBI:15378; formula H, charge 1; SMILES [H+]
Right side:
- (9Z)-octadecenoyl-[ACP]: GENERIC:9924; reactive part O-(S-(9Z)-octadecenoylpantetheine-4'-phosphoryl)-L-serine residue (CHEBI:78783)
- 2 x oxidized [2Fe-2S]-[ferredoxin]: GENERIC:10000; reactive part [2Fe-2S](2+) (CHEBI:33737)
- 2 x H2O [water]: CHEBI:15377; formula H2O, charge 0; SMILES O
Reaction SMILES (left to right): *N[C@@H](COP(=O)([O-])OCC(C)(C)[C@@H](O)C(=O)NCCC(=O)NCCSC(=O)CCCCCCCCCCCCCCCCC)C(*)=O.S1[Fe]S[Fe+]1.S1[Fe]S[Fe+]1.O=O.[H+].[H+]>>*N[C@@H](COP(=O)([O-])OCC(C)(C)[C@@H](O)C(=O)NCCC(=O)NCCSC(=O)CCCCCCC/C=C\CCCCCCCC)C(*)=O.S1[Fe+]S[Fe+]1.S1[Fe+]S[Fe+]1.[H]O[H].[H]O[H]
Status: approved, chemically balanced.
Gene Ontology function: GO:0045300 stearoyl-[ACP] desaturase activity
Cross-references: MetaCyc RXN-7903; KEGG R03370

Enzymes curated in Swiss-Prot (30 proteins, 18 organisms):
- Arabidopsis thaliana (Mouse-ear cress): FAB2, Stearoyl-[acyl-carrier-protein] 9-desaturase 7, chloroplastic (O22832; by similarity); S-ACP-DES6, Stearoyl-[acyl-carrier-protein] 9-desaturase 6, chloroplastic (Q84VY3; by similarity); S-ACP-DES1, Stearoyl-[acyl-carrier-protein] 9-desaturase 1, chloroplastic (Q9LF04; experimental; PMID:17072561); S-ACP-DES3, Stearoyl-[acyl-carrier-protein] 9-desaturase 3, chloroplastic (Q9LF05; experimental; PMID:17072561, PMID:27681170); S-ACP-DES5, Stearoyl-[acyl-carrier-protein] 9-desaturase 5, chloroplastic (Q9M879; experimental; PMID:17072561); S-ACP-DES4, Stearoyl-[acyl-carrier-protein] 9-desaturase 4, chloroplastic (Q9M880; experimental; PMID:17072561); S-ACP-DES2, Stearoyl-[acyl-carrier-protein] 9-desaturase 2, chloroplastic (Q9M881; experimental; PMID:27681170)
- Ophrys sphegodes (Early spider orchid) (Arachnites aranifera): SAD1, Palmitoyl-[acyl-carrier-protein] 4-desaturase 1, chloroplastic (E3PZS1; by similarity); SAD2, Palmitoyl-[acyl-carrier-protein] 4-desaturase 2, chloroplastic (E3PZS2; experimental; PMID:21436056)
- Ricinus communis (Castor bean): Stearoyl-[acyl-carrier-protein] 9-desaturase, chloroplastic (P22337; experimental; PMID:17088542, PMID:21930947)
- Brassica napus (Rape): Stearoyl-[acyl-carrier-protein] 9-desaturase, chloroplastic (P29108; by similarity); Stearoyl-[acyl-carrier-protein] 9-desaturase, seed specific, chloroplastic (Q01771; by similarity)
- Carthamus tinctorius (Safflower): Stearoyl-[acyl-carrier-protein] 9-desaturase, chloroplastic (P22243; by similarity)
- Elaeis guineensis var. tenera (Oil palm): Stearoyl-[acyl-carrier-protein] 9-desaturase, chloroplastic (O24428; by similarity)
- Glycine max (Soybean) (Glycine hispida): ACPD, Stearoyl-[acyl-carrier-protein] 9-desaturase, chloroplastic (Q42807; by similarity)
- Gossypium hirsutum (Upland cotton) (Gossypium mexicanum): Stearoyl-[acyl-carrier-protein] 9-desaturase, chloroplastic (Q42770; by similarity)
- Helianthus annuus (Common sunflower): Stearoyl-[acyl-carrier-protein] 9-desaturase, chloroplastic (Q96456; by similarity)
- Linum usitatissimum (Flax) (Linum humile): Stearoyl-[acyl-carrier-protein] 9-desaturase, chloroplastic (P32062; by similarity)
- Olea europaea (Common olive): Stearoyl-[acyl-carrier-protein] 9-desaturase, chloroplastic (Q43593; by similarity)
- Ophrys arachnitiformis subsp. archipelagi (Orchid) (Ophrys exaltata subsp. archipelagi): SAD2, Palmitoyl-[acyl-carrier-protein] 4-desaturase 2, chloroplastic (E3PZS3; by similarity)
- Oryza sativa subsp. indica (Rice): SSI2, Stearoyl-[acyl-carrier-protein] 9-desaturase 2, chloroplastic (A2WYF4; by similarity); OsI_15603, Stearoyl-[acyl-carrier-protein] 9-desaturase 5, chloroplastic (A2XSL4; by similarity); OsI_04666, Stearoyl-[acyl-carrier-protein] 9-desaturase 1, chloroplastic (B8A7A3; by similarity)
- Oryza sativa subsp. japonica (Rice): Os04g0379900, Stearoyl-[acyl-carrier-protein] 9-desaturase 5, chloroplastic (Q40731; by similarity); Os01g0880800, Stearoyl-[acyl-carrier-protein] 9-desaturase 1, chloroplastic (Q8LJJ9; by similarity); SSI2, Stearoyl-[acyl-carrier-protein] 9-desaturase 2, chloroplastic (Q8S059; by similarity)
- Simmondsia chinensis (Jojoba) (Buxus chinensis): Stearoyl-[acyl-carrier-protein] 9-desaturase, chloroplastic (Q01753; by similarity)
- Solanum commersonii (Commerson's wild potato) (Commerson's nightshade): Stearoyl-[acyl-carrier-protein] 9-desaturase, chloroplastic (Q41319; by similarity)
- Solanum tuberosum (Potato): Stearoyl-[acyl-carrier-protein] 9-desaturase, chloroplastic (P46253; by similarity)
- Spinacia oleracea (Spinach): Stearoyl-[acyl-carrier-protein] 9-desaturase, chloroplastic (P28645; by similarity)

Literature: PMID:2006187, PMID:27681170, PMID:4831331, PMID:21436056, PMID:17072561, PMID:19716420, PMID:4300868, PMID:9144157
